Acetaldehyde Biosynthesis

ModelSEED biochemistry holds 2 reactions in this class.

Broader classes: Sucrose Degradation; Pyruvate Fermentation to Ehanol; Fermentation to Acetate; Fermentation of Pyruvate; Fermentation to Short-Chain Fatty Acids; Fermentation to Alcohols; ; Sugar Degradation; Carboxylate Degradation; Carbohydrate Degradation; Generation of Precursor Metabolite and Energy; Carbohydrate Biosynthesis; Degradation/Utilization/Assimilation

Pathways whose reactions all fall in this class (2):
- acetaldehyde biosynthesis I (1 reactions)
- acetaldehyde biosynthesis II (1 reactions)